acyl-CoA 5-desaturase
Rhea reaction RHEA:42164

Enzyme classification: EC 1.14.19.37, acyl-CoA 5-desaturase
Equation: (11Z,14Z,17Z)-eicosatrienoyl-CoA + AH2 + O2 = (5Z,11Z,14Z,17Z)-eicosatetraenoyl-CoA + A + 2 H2O
Left side:
- (11Z,14Z,17Z)-eicosatrienoyl-CoA [(11Z,14Z,17Z)-icosatrienoyl-CoA(4−)]: CHEBI:74328; formula C41H64N7O17P3S, charge -4; SMILES CC/C=C\C/C=C\C/C=C\CCCCCCCCCC(=O)SCCNC(=O)CCNC(=O)[C@H](O)C(C)(C)COP(=O)([O-])OP(=O)([O-])OC[C@H]1O[C@@H](n2cnc3c(N)ncnc32)[C@H](O)[C@@H]1OP(=O)([O-])[O-]
- AH2 [hydrogen donor]: CHEBI:17499; formula H2R, charge 0; SMILES [H]*[H]
- O2 [dioxygen]: CHEBI:15379; formula O2, charge 0; SMILES O=O
Right side:
- (5Z,11Z,14Z,17Z)-eicosatetraenoyl-CoA [(5Z,11Z,14Z,17Z)-icosatetraenoyl-CoA(4−)]: CHEBI:78664; formula C41H62N7O17P3S, charge -4; SMILES CC/C=C\C/C=C\C/C=C\CCCC/C=C\CCCC(=O)SCCNC(=O)CCNC(=O)[C@H](O)C(C)(C)COP(=O)([O-])OP(=O)([O-])OC[C@H]1O[C@@H](n2cnc3c(N)ncnc32)[C@H](O)[C@@H]1OP(=O)([O-])[O-]
- A [hydrogen acceptor]: CHEBI:13193; formula R, charge 0; SMILES *
- 2 x H2O [water]: CHEBI:15377; formula H2O, charge 0; SMILES O
Reaction SMILES (left to right): CC/C=C\C/C=C\C/C=C\CCCCCCCCCC(=O)SCCNC(=O)CCNC(=O)[C@H](O)C(C)(C)COP(=O)([O-])OP(=O)([O-])OC[C@H]1O[C@@H](N2C=NC3=C2N=CN=C3N)[C@H](O)[C@@H]1OP(=O)([O-])[O-].[H]*[H].O=O>>CC/C=C\C/C=C\C/C=C\CCCC/C=C\CCCC(=O)SCCNC(=O)CCNC(=O)[C@H](O)C(C)(C)COP(=O)([O-])OP(=O)([O-])OC[C@H]1O[C@@H](N2C=NC3=C2N=CN=C3N)[C@H](O)[C@@H]1OP(=O)([O-])[O-].*.[H]O[H].[H]O[H]
Status: approved, chemically balanced.
Cross-references: KEGG R11058
General form of 1 reaction(s):
- (11Z,14Z,17Z)-eicosatrienoyl-CoA + 2 Fe(II)-[cytochrome b5] + O2 + 2 H(+) = (5Z,11Z,14Z,17Z)-eicosatetraenoyl-CoA + 2 Fe(III)-[cytochrome b5] + 2 H2O (RHEA:46528)

Enzymes curated in Swiss-Prot (2 proteins, 1 organisms):
- Anemone leveillei (Windflower): AL10, Acyl-CoA C20 Delta5-desaturase (P0DOW2; experimental; PMID:17384161); AL21, Acyl-CoA 5-desaturase AL21 (P0DOW3; experimental; PMID:17384161)

Literature: PMID:17384161, PMID:9917342
